BioModels MODEL1204280027: Sarma2012 - Interaction topologies of MAPK cascade (M3_K2_USEQ_short_duration_signal)

Publication: PMID 22748295

Sarma2012 - Interaction topologies of MAPK cascade (M3_K2_USEQ_short_duration_signal)
The paper presents the various interaction topologies between the kinases and phosphatases of MAPK cascade. They are represented as M1, M2, M3 and M4. The kinases of the cascades are MKKK, MKK and MK, and Phos1, Phos2 and Phos3 are phosphatases of the system. All three kinases in a M1 type network have specific phosphatases Phos1, Phos2 and Phos3 for the dephosphorylation process. In a M2 type system, kinases MKKK and MKK are dephosphorylated by Phos1 and MK is dephosphorylated by Phos2. The architecture of system like M3 is such that MKKK gets dephosphorylated by Phos1, whereas Phos2 dephosphorylates both MKK and MK. Finally, the MAPK cascade exhibiting more complex design of interaction such as M4 is such that MKKK and MKK are dephosphorylated by Phos1 whereas MKK and MK are dephosphorylated by Phos2. In addition, as it is plausible that the kinases can sequester their respective phosphatases by binding to them, this is considered in the design of the systems (PSEQ-sequestrated system; USEQ-Unsequestrated system). The robustness of different interaction designs of the systems is checked, considering both MichaelisMenten type kinetics (K1) and elementary mass action kinetics (K2). In the living systems, the MAPK cascade transmit both short and long duration signals where short duration signals trigger proliferation and long duration signals trigger cell differentiation. These signal variants are considered to interpret the systems behaviour. It is also tested how the robustness and signal response behaviour of K2 models are affected when K2 assumes quasi steady state (QSS). The combinations of the above variants resulted in 40 models (MODEL1204280001-40). All these 40 models are available from BioModels Database .
Models that correspond to type M4 with mass-action kinetics K2, in four condition 1) USEQ [ MODEL1204280020 - M4_K2_USEQ], 2) PSEQ [ MODEL1204280024 - M4_K2_PSEQ], 3) QSS_USEQ [ MODEL1204280036 - M4_K2_QSS_USEQ] and 4) QSS_PSEQ [ MODEL1204280040 - M4_K2_QSS_PSEQ] are available from the curated branch. The remaining 36 models can be accessed from the non-curated branch.
This model [ MODEL1204280027 - M3_K2_USEQ_short_duration_signal] correspond to type M3 with mass action kinetics K2, in short_duration_signal and USEQ (Unsequestrated ) condition. This model can accessed from the non-curated branch of BioModels Database .
This model is described in the article:
Different designs of kinase-phosphatase interactions and phosphatase sequestration shapes the robustness and signal flow in the MAPK cascade.
Sarma U, Ghosh I.
BMC Syst Biol. 2012 Jul 2;6(1):82.
Abstract:
ABSTRACT:
BACKGROUND: The three layer mitogen activated protein kinase (MAPK) signaling cascade exhibits different designs of interactions between its kinases and phosphatases. While the sequential interactions between the three kinases of the cascade are tightly preserved, the phosphatases of the cascade, such as MKP3 and PP2A, exhibit relatively diverse interactions with their substrate kinases. Additionally, the kinases of the MAPK cascade can also sequester their phosphatases. Thus, each topologically distinct interaction design of kinases and phosphatases could exhibit unique signal processing characteristics, and the presence of phosphatase sequestration may lead to further fine tuning of the propagated signal. RESULTS:
We have built four models of the MAPK cascade, each model with identical kinase-kinase interactions but unique kinases-phosphatases interactions. Our simulations unravelled that MAPK cascade's robustness to external perturbations is a function of nature of interaction between its kinases and phosphatases. The cascade's output robustness was enhanced when phosphatases were sequestrated by their target kinases. We uncovered a novel implicit/hidden negative feedback loop from the phosphatase MKP3 to its upstream kinase Raf-1, in a cascade resembling the B cell MAPK cascade. Notably, strength of the feedback loop was reciprocal to the strength of phosphatases' sequestration and stronger sequestration abolished the feedback loop completely. An experimental method to verify the presence of the feedback loop is also proposed. We further showed, when the models were activated by transient signal, memory (total time taken by the cascade output to reach its unstimulated level after removal of signal) of a cascade was determined by the specific designs of interaction among its kinases and phosphatases. CONCLUSIONS:
Differences in interaction designs among the kinases and phosphatases can differentially shape the robustness and signal response behaviour of the MAPK cascade and phosphatase sequestration dramatically enhances the robustness to perturbations in each of the cascade. An implicit negative feedback loop was uncovered from our analysis and we found that strength of the negative feedback loop is reciprocally related to the strength of phosphatase sequestration. Duration of output phosphorylation in response to a transient signal was also found to be determined by the individual cascade's kinase-phosphatase interaction design.

Compartments: compartment (size 1)

Species
- MK: symbol species_1; initial 1200
- MKK-PP: symbol species_2; initial 0
- MK_MKK-PP: symbol species_3; initial 0
- MK-P: symbol species_4; initial 0
- MK-P_MKK-PP: symbol species_5; initial 0
- MK-PP: symbol species_6; initial 0
- MKK: symbol species_7; initial 1200
- MKKK-P: symbol species_8; initial 0
- MKK_MKKK-P: symbol species_9; initial 0
- MKK-P: symbol species_10; initial 0
- MKK-P_MKKK-P: symbol species_11; initial 0
- MKK-PP_P2: symbol species_12; initial 0
- P2: symbol species_13; initial 200
- MKK-P_P2: symbol species_14; initial 0
- MKK_P2: symbol species_15; initial 0
- MKKK: symbol species_16; initial 300
- MKKK_Sig: symbol species_17; initial 0
- Sig: symbol species_18; initial 10
- MKKK-P_P1: symbol species_19; initial 0
- P1: symbol species_20; initial 100
- MK-PP_P2: symbol species_21; initial 0
- MK-P_P2: symbol species_22; initial 0
- MK_P2: symbol species_23; initial 0
- MKKK_P1: symbol species_24; initial 0

Reactions
1. 15: MK + MKK-PP <=> MK_MKK-PP
   modifiers: MK, MKK-PP, MK_MKK-PP
   rate = compartment_1 * (k1 * species_1 * species_2 - k2 * species_3)
   with k1 = 0.02, k2 = 1
2. 16: MK_MKK-PP => MK-P + MKK-PP
   modifier: MK_MKK-PP
   rate = compartment_1 * k1 * species_3
   with k1 = 0.01
3. 17: MK-P + MKK-PP <=> MK-P_MKK-PP
   modifiers: MK-P, MKK-PP, MK-P_MKK-PP
   rate = compartment_1 * (k1 * species_4 * species_2 - k2 * species_5)
   with k1 = 0.032, k2 = 1
4. 18: MK-P_MKK-PP => MK-PP + MKK-PP
   modifier: MK-P_MKK-PP
   rate = compartment_1 * k1 * species_5
   with k1 = 15
5. 19: MK-PP + P2 <=> MK-PP_P2
   modifiers: MK-PP, P2, MK-PP_P2
   rate = compartment_1 * (k1 * species_6 * species_13 - k2 * species_21)
   with k1 = 0.045, k2 = 1
6. 20: MK-PP_P2 => MK-P + P2
   modifier: MK-PP_P2
   rate = compartment_1 * k1 * species_21
   with k1 = 0.092
7. 21: MK-P + P2 <=> MK-P_P2
   modifiers: MK-P, P2, MK-P_P2
   rate = compartment_1 * (k1 * species_4 * species_13 - k2 * species_22)
   with k1 = 0.01, k2 = 1
8. 22: MK-P_P2 => MK + P2
   modifier: MK-P_P2
   rate = compartment_1 * k1 * species_22
   with k1 = 0.086
9. 23: MK_P2 <=> MK + P2
   modifiers: MK_P2, MK, P2
   rate = compartment_1 * (k1 * species_23 - k2 * species_1 * species_13)
   with k1 = 0, k2 = 0
10. 6: MKK + MKKK-P <=> MKK_MKKK-P
   modifiers: MKK, MKKK-P, MKK_MKKK-P
   rate = compartment_1 * (k1 * species_7 * species_8 - k2 * species_9)
   with k1 = 0.02, k2 = 1
11. 7: MKK_MKKK-P => MKK-P + MKKK-P
   modifier: MKK_MKKK-P
   rate = compartment_1 * k1 * species_9
   with k1 = 0.01
12. 8: MKK-P + MKKK-P <=> MKK-P_MKKK-P
   modifiers: MKK-P, MKKK-P, MKK-P_MKKK-P
   rate = compartment_1 * (k1 * species_10 * species_8 - k2 * species_11)
   with k1 = 0.032, k2 = 1
13. 9: MKK-P_MKKK-P => MKK-PP + MKKK-P
   modifier: MKK-P_MKKK-P
   rate = compartment_1 * k1 * species_11
   with k1 = 15
14. 10: MKK-PP + P2 <=> MKK-PP_P2
   modifiers: MKK-PP, P2, MKK-PP_P2
   rate = compartment_1 * (k1 * species_2 * species_13 - k2 * species_12)
   with k1 = 0.045, k2 = 1
15. 11: MKK-PP_P2 => MKK-P + P2
   modifier: MKK-PP_P2
   rate = compartment_1 * k1 * species_12
   with k1 = 0.092
16. 12: MKK-P + P2 <=> MKK-P_P2
   modifiers: MKK-P, P2, MKK-P_P2
   rate = compartment_1 * (k1 * species_10 * species_13 - k2 * species_14)
   with k1 = 0.01, k2 = 1
17. 13: MKK-P_P2 => MKK + P2
   modifier: MKK-P_P2
   rate = compartment_1 * k1 * species_14
   with k1 = 0.086
18. 14: MKK_P2 <=> MKK + P2
   modifiers: MKK_P2, MKK, P2
   rate = compartment_1 * (k1 * species_15 - k2 * species_7 * species_13)
   with k1 = 0, k2 = 0
19. 1: MKKK + Sig <=> MKKK_Sig
   modifiers: MKKK, Sig, MKKK_Sig
   rate = compartment_1 * (k1 * species_16 * species_18 - k2 * species_17)
   with k1 = 0.02, k2 = 1
20. 2: MKKK_Sig => MKKK-P + Sig
   modifier: MKKK_Sig
   rate = compartment_1 * k1 * species_17
   with k1 = 1
21. 3: MKKK-P + P1 <=> MKKK-P_P1
   modifiers: MKKK-P, P1, MKKK-P_P1
   rate = compartment_1 * (k1 * species_8 * species_20 - k2 * species_19)
   with k1 = 0.02, k2 = 1
22. 4: MKKK-P_P1 => MKKK + P1
   modifier: MKKK-P_P1
   rate = compartment_1 * k1 * species_19
   with k1 = 0.086
23. 5: MKKK_P1 <=> MKKK + P1
   modifiers: MKKK_P1, MKKK, P1
   rate = compartment_1 * (k1 * species_24 - k2 * species_16 * species_20)
   with k1 = 0, k2 = 0

Parameters
parameter_1 (quantity_1) = 0

Events
- 1: when time >= 600, set species_18 = 0, species_17 = 0